Isocitrate lyase (ICL1, YER065C, UniProt P28240); also called ICL, Threo-D(S)-isocitrate glyoxylate-lyase, Isocitrase, Isocitratase

Organism: Saccharomyces cerevisiae S288C
EC: 4.1.3.1, 4.1.3.30
Location: Cytoplasm
General function: Involved in isocitrate lyase activity
Specific function: Catalyzes the formation of succinate and glyoxylate from isocitrate, a key step of the glyoxylate cycle, which operates as an anaplerotic route for replenishing the tricarboxylic acid cycle. Required for growth on ethanol or acetate, but dispensable when fermentable carbon sources are available. Acts also on 2- methylisocitrate

Pathways:
Glyoxylate cycle (PW002419); Glyoxylate and dicarboxylate metabolism (ec00630)

Metabolites:
Isocitric acid; Glyoxylic acid; Succinic acid; D-threo-Isocitric acid

Gene Ontology:
Function: catalytic activity; oxo-acid-lyase activity; lyase activity; carbon-carbon lyase activity; isocitrate lyase activity
Process: oxoacid metabolic process; carboxylic acid metabolic process; metabolic process; cellular metabolic process; organic acid metabolic process

References:
PMID 1551398, PMID 8319292, PMID 9169868, PMID 4259654, PMID 3076186, PMID 3059712, PMID 8870676, PMID 8641464, PMID 8923733, PMID 9370278, PMID 10540293